L-leucine biosynthesis in Kodamaea ohmeri (Yeast) (Yamadazyma ohmeri)

Class: Amino-acid biosynthesis

Sub-pathway: L-leucine from 3-methyl-2-oxobutanoate
Step 3 of 4: 3-isopropylmalate dehydrogenase, gene LEU2, UniProt P41926, EC 1.1.1.85
  (2R,3S)-3-isopropylmalate + NAD(+) = 4-methyl-2-oxopentanoate + CO2 + NADH [RHEA:32271]
  Cofactors: Mg(2+), Mn(2+)
  Location: Cytoplasm
  Function: Catalyzes the oxidation of 3-carboxy-2-hydroxy-4-methylpentanoate (3-isopropylmalate) to 3-carboxy-4-methyl-2-oxopentanoate. The product decarboxylates to 4-methyl-2 oxopentanoate.
